Organism: Macaca fascicularis (Crab-eating macaque) (Cynomolgus monkey)

Sub-pathway: IMP from hypoxanthine
Step 1 of 1: Hypoxanthine-guanine phosphoribosyltransferase, gene HPRT1, UniProt Q6LDD9, EC 2.4.2.8
  hypoxanthine + 5-phospho-alpha-D-ribose 1-diphosphate => IMP + diphosphate [RHEA:17973]
  guanine + 5-phospho-alpha-D-ribose 1-diphosphate => GMP + diphosphate [RHEA:25424]
  Cofactors: Mg(2+)
  Location: Cytoplasm
  Function: Converts guanine to guanosine monophosphate, and hypoxanthine to inosine monophosphate. Transfers the 5-phosphoribosyl group from 5-phosphoribosylpyrophosphate onto the purine. Plays a central role in the generation of purine nucleotides through the purine salvage pathway (By similarity).

Pathway: IMP biosynthesis via salvage pathway (purine metabolism) in Macaca fascicularis (Crab-eating macaque) (Cynomolgus monkey).
